MNXR167198: reaction in the MetaNetX namespace

Reaction: an N-tetracosenoylsphinganine (MNXM147217) + CoA (MNXM727276) = tetracosenoyl-CoA (MNXM162487) + sphinganine (MNXM733692)
Not balanced or not checked.

The same reaction in each source database:
- Rhea 36715: tetracosenoyl-CoA + sphinganine = an N-tetracosenoylsphinganine + CoA + H(+)
